N(7)-methylguanine-tRNA biosynthesis in Ligilactobacillus salivarius (strain UCC118) (Lactobacillus salivarius)

Class: tRNA modification

Member: tRNA (guanine-N(7)-)-methyltransferase, gene trmB (LSL_0481), UniProt Q1WUP5, EC 2.1.1.33
  guanosine(46) in tRNA + S-adenosyl-L-methionine = N(7)-methylguanosine(46) in tRNA + S-adenosyl-L-homocysteine [RHEA:42708]
  Evidence for the pathway: by sequence model
